A biochemical reaction

Equation
N-(Sulfonatooxy)prop-2-enimidothioate <=> Prop-2-enylthiocyanate + Sulfate

Compounds
- Sulfate (C00059, H2SO4)
- N-(Sulfonatooxy)prop-2-enimidothioate (C22641)
- Prop-2-enylthiocyanate (C22642)

This reaction is N-(sulfonatooxy)prop-2-enimidothioate sulfate-lyase (prop2-enylthiocyanate-forming).
KEGG reaction R13133

Enzymes
- N-(sulfonatooxy)prop-2-enimidothioate sulfolyase (EC 4.8.1.8)

Orthologs
- N-(sulfonatooxy)prop-2-enimidothioate sulfolyase (TFP, K26383)

Cross-references
- RHEA: 69319
